Curated chemical-gene interactions, Comparative Toxicogenomics Database
Organism: Pimephales promelas

The compound binds to protein:
- ER (PMID 16398133)
- ESR1 (PMID 19913605)

Compound: Tamoxifen (MeSH D013629)
